Organism: Homo sapiens

Regulation collected from pathway and interaction resources:
- Signalling regulators without a cited paper, each activates [this gene product]: ROBO1, ROBO2 [KEGG]
- AR (Androgen receptor) regulates transcription of [this gene product] [HTRIdb; PMID 20610535]
- E2F4 (Transcription factor E2F4) regulates transcription of [this gene product] [HTRIdb; PMID 17531812]
- ESR1 (Estrogen receptor) regulates transcription of [this gene product] [HTRIdb, PAZAR, ReMap, DoRothEA confidence B; PMID 18414489]

Intercellular roles and location: intracellular, intracellular intercellular related, transmembrane

Target: SRGAP3
Identifier: O43295
Protein name: SLIT-ROBO Rho GTPase-activating protein 3